Reaction: 2',3'-cyclophospho-CMP (MNXM3148) [side 1] = 2',3'-cyclophospho-CMP (MNXM3148) [side 2]
Mass and charge balanced. Transport between compartments.
Compounds:
- 2',3'-cyclophospho-CMP (MNXM3148; chebi:60877), C9H11N3O7P, charge -1, SMILES NC1=NC(=O)N([C@@H]2O[C@H](CO)[C@H]3OP(=O)([O-])O[C@H]32)C=C1

The same reaction in each source database:
- BiGG: 2',3'-Cyclic CMP [periplasm] = 2',3'-Cyclic CMP [extracellular]
- BiGG: 2',3'-Cyclic CMP [model boundary] = 2',3'-Cyclic CMP [extracellular]
- ModelSEED: 2',3'-Cyclic CMP [inside] = 2',3'-Cyclic CMP [outside]

Names: 23cCMP transport via diffusion (extracellular to periplasm); 2',3'-Cyclic CMP exchange; 23CCMPtex; 23cCMP transport via diffusion

Source identifiers: BiGG 23CCMPtex, BiGG EX_23ccmp_e, ModelSEED rxn07926
MetaNetX MNXR94720
